Causal activity model. Organism: Mus musculus.

1. activity of Cfh [PMID 19541934]
   is causally upstream of or within step 2 (complement activation) [PMID 19541934]
2. complement activation
   part of: blood circulation (part of response to oxygen levels) [PMID 19541934]
3. activity of Cfh [PMID 19541934]
   is causally upstream of or within immune response [PMID 19541934]

Gene products: Cfh

Model: Cfh PMID:19541934